Organism: Crocosphaera subtropica (strain ATCC 51142 / BH68) (Cyanothece sp. (strain ATCC 51142))

Sub-pathway: dUMP from dCTP (dUTP route)
Step 2 of 2: Deoxyuridine 5'-triphosphate nucleotidohydrolase, gene dut (cce_0384), UniProt B1WN93, EC 3.6.1.23
  dUTP + H2O = dUMP + diphosphate + H(+) [RHEA:10248]
  Cofactors: Mg(2+)
  Function: This enzyme is involved in nucleotide metabolism: it produces dUMP, the immediate precursor of thymidine nucleotides and it decreases the intracellular concentration of dUTP so that uracil cannot be incorporated into DNA.
  Evidence for the pathway: by sequence model

Pathway: dUMP biosynthesis (pyrimidine metabolism) in Crocosphaera subtropica (strain ATCC 51142 / BH68) (Cyanothece sp. (strain ATCC 51142)).
